Reaction: 2 PMF (MNXM01) [side 1] + glycerol 2-phosphate (MNXM2527) [side 1] = 2 PMF (MNXM01) [side 2] + glycerol 2-phosphate (MNXM2527) [side 2]
Mass and charge balanced. Transport between compartments.

The same reaction in each source database:
- BiGG: Glycerol 2-phosphate [extracellular] + 2 H+ [extracellular] = Glycerol 2-phosphate [cytosol] + 2 H+ [cytosol]
- VMH: 2 h [cytosol] + Glycerol 2-phosphate [cytosol] => 2 h [extracellular] + Glycerol 2-phosphate [extracellular]

Names: Transport of Glycerol-2-Phosphate

Source identifiers: BiGG GLYC2Pte, VMH GLYC2Pte
MetaNetX MNXR157850
